Caption: Proposed model of integration between SA signaling and ABA signaling in Arabidopsis guard cells. SA triggers a SHAM-sensitive peroxidase-mediated ROS signal that activates CPKs but not OST1 protein kinase. Then, the CPKs together with other unknown protein kinases (e.g. CIPKs) phosphorylate S59 and S120 of SLAC1 and activate it, whereas ABA requires OST1 as well as CPKs for the activation of SLAC1. These suggest that SA signaling integrates with ABA signaling via the Ca2+/CPK-dependent signaling pathway in guard cells. The two MAPKs, MPK9 and MPK12, also function downstream of ROS and Ca2+ in guard cell SA signaling and regulate SLAC1 activity indirectly. The molecular mechanism underlying the interdependence of the CPK-dependent and MPK-dependent pathways for SLAC1 activation is unknown.
Paper: Guard Cell Salicylic Acid Signaling Is Integrated into Abscisic Acid Signaling via the Ca2+/CPK-Dependent Pathway. Md. Yeasin Prodhan, et al. Plant Physiol. 2018 Sep;178(1):441-450. PMC6130018, F6
Pathway figure: Proposed model of integration between SA signaling and ABA signaling in Arabidopsis guard cells
